Kinetic measurements of one enzymatic reaction
Lactococcus lactis subsp. cremoris: Dipeptidases (EC 3.4.13), pepV (Q84BV1). Source: Characterization and kinetic analysis of enzyme-substrate recognition by three recombinant lactococcal PepVs (PMID 16962986).
  - forward direction; rate law Michaelis-Menten; recombinant; pH 7.5, 37 °C; kcat 365 ± 15 s^-1, kcat/Km(Tyr-Phe) 4.07e+05 M^-1 s^-1, Km(Tyr-Phe) 0.0009 ± 0.0001 M
Lactococcus lactis subsp. hordniae: Dipeptidases (EC 3.4.13), pepV (Q84BU9). Source: Characterization and kinetic analysis of enzyme-substrate recognition by three recombinant lactococcal PepVs (PMID 16962986).
  - forward direction; rate law Michaelis-Menten; recombinant; pH 7.5, 37 °C; kcat 321 ± 25 s^-1, Km(Tyr-Phe) 0.00089 ± 0.00013 M, kcat/Km(Tyr-Phe) 3.62e+05 M^-1 s^-1
Lactococcus lactis subsp. lactis bv. Diacetylactis: Dipeptidases (EC 3.4.13), pepV (Q83U23). Source: Characterization and kinetic analysis of enzyme-substrate recognition by three recombinant lactococcal PepVs (PMID 16962986).
  - forward direction; rate law Michaelis-Menten; recombinant; pH 7.5, 37 °C; kcat/Km(Tyr-Phe) 3.58e+05 M^-1 s^-1, kcat 321 ± 19 s^-1, Km(Tyr-Phe) 0.0009 ± 0.00015 M

Reaction: H2O + Tyr-Phe <-> Tyrosine + Phenylalanine (SABIO-RK)